Pathway figure: The proposed role of nAChR signaling pathways in ISC function
Paper: Stem Cell Signaling Pathways in the Small Intestine. Toshio Takahashi, et al. Int J Mol Sci. 2020 Mar;21(6):2032. PMC7139586, F5
Text mining of the figure suggests these Homo sapiens genes: WNT5A, LGR5, AMOT, AREG, AFP, SMAD7, SMAD4, SMAD1, ID2, APC

Caption: Model for the proposed role of nAChR signaling pathways in ISC function. (A) Non-neuronal ACh activates the nicotinic receptor α2β4, which is localized in Paneth cells, to modulate the expression level of Wnt5a []. Wnt then modulates Wnt pathway activity through frizzled receptors. Eventually, proliferation and differentiation of stem cells are enhanced. (B) The stem cell regulation network, the Hippo pathway, is regulated by nAChR signaling. (C) Hippo signaling pathway (mmu04390) maps derived from Database for Annotation, Visualization, and Integrated Discovery (DAVID) analysis. The genes with red stars were upregulated by nicotine and downregulated by mecamylamine. Additionally, the genes with blue stars were upregulated by nicotine but not downregulated by mecamylamine. ACh: acetylcholine, Lgr5: leucine-rich repeat-containing G-protein-coupled receptor 5 [].
